Pathway: glycerophospholipid metabolism
Organism: Synechococcus sp. (strain RCC307)

Class: Membrane lipid metabolism

Member: Glycerol-3-phosphate dehydrogenase [NAD(P)+], gene gpsA (SynRCC307_1214), UniProt A5GTA8, EC 1.1.1.94
  dihydroxyacetone phosphate + NADH + H(+) => sn-glycerol 3-phosphate + NAD(+) [RHEA:11092]
  dihydroxyacetone phosphate + NADPH + H(+) => sn-glycerol 3-phosphate + NADP(+) [RHEA:11096]
  Location: Cytoplasm
  Evidence for the pathway: by sequence model
